Interleukin-4 receptor subunit α
Class: catalytic receptor
Family: IL-2 receptor family
Genes: human IL4R; mouse Il4ra; rat Il4r

Ligands:
1. Approved drug: dupilumab (antibody, binding; pKd 10.9; human)
2. Approved drug: dupilumab (antibody, binding, selective; pIC50 11.1; human)
3. Approved drug: stapokibart (antibody, antagonist; pIC50 9.4; human; PMID 39262798)
4. Approved drug: stapokibart (antibody, binding; pKd 8.8; monkey; PMID 39262798)
5. Approved drug: stapokibart (antibody, binding, selective; pKd 9.6; human; PMID 39262798)
6. Approved drug: stapokibart (antibody, binding; pKd 8.6; rat; PMID 39262798)
7. ligufalimab (antibody, binding, selective; human; PMID 36450383)
8. manfidokimab (antibody, binding; pKd 10.6; human)